MIBiG BGC0002909: Daptide 1, Daptide 2, Daptide 3

Organism: Microbacterium paraoxydans DSM 15019 (NCBI taxon 199592)
Biosynthetic class: ribosomal, RiPP (RiPP type other; Unusual (S)-N2,N2-dimethyl-1,2-propanediamine (Dmp)-modified C-terminus; peptidases MpaP; precursor peptide SAMN04489809_1257, core SWDSFYQGVIGALVLIGIGAAAAT; precursor peptide SAMN04489809_1256, core GDADDYIRGFAVGVIIGILALT; precursor peptide SAMN04489809_1255, core LEWWEHASYIIAIIGGAAAIAT)
Locus: LT629770.1, positions 1224108-1232774. Evidence linking the locus to the compound: Heterologous expression [doi:10.1038/s41467-023-37287-1]
Annotation: completeness complete, quality medium, entry pending.

Compounds
- Daptide 1: also called H2N-SWDSFYQGVIGALVLLIGIGAAAA-Dmp; class Linear; moieties (S)-N2,N2-dimethyl-1,2-propanediamine; structure evidence: NMR [doi:10.1038/s41467-023-37287-1]; Mass spectrometry [doi:10.1038/s41467-023-37287-1]; MS/MS [doi:10.1038/s41467-023-37287-1]; Chemical derivatisation [doi:10.1038/s41467-023-37287-1]
- Daptide 2: also called H2N-GDADDYIRGFAVGVIIGILAL-Dmp; class Linear; moieties (S)-N2,N2-dimethyl-1,2-propanediamine; structure evidence: Mass spectrometry [doi:10.1038/s41467-023-37287-1]; MS/MS [doi:10.1038/s41467-023-37287-1]
- Daptide 3: also called H2N-LEWWEHASYIIAIIGGAAAIA-Dmp; class Linear; moieties (S)-N2,N2-dimethyl-1,2-propanediamine; structure evidence: Mass spectrometry [doi:10.1038/s41467-023-37287-1]; MS/MS [doi:10.1038/s41467-023-37287-1]

Genes, in cluster order
- SAMN04489809_1250 (SDS17339.1): hypothetical protein
- SAMN04489809_1251 (SDS17404.1): hypothetical protein
- SAMN04489809_1252 (SDS17435.1): ABC-2 type transport system ATP-binding protein. predicted role: transport
- MpaP (SAMN04489809_1253, SDS17501.1): Putative zinc metalloprotease
- SAMN04489809_1254 (SDS17546.1): Methyltransferase domain-containing protein. predicted role: biosynthetic, additional
- SAMN04489809_1255 (SDS17589.1): precursor
- SAMN04489809_1256 (SDS17633.1): precursor
- SAMN04489809_1257 (SDS17660.1): precursor
- SAMN04489809_1258 (SDS17710.1): NADP-dependent alcohol dehydrogenase. predicted role: biosynthetic, additional; domains Fe-ADH
- SAMN04489809_1259 (SDS17750.1): hypothetical protein. predicted role: biosynthetic, additional; domain order Aminotran_3
- SAMN04489809_1260 (SDS17790.1): hypothetical protein

References: doi:10.1038/s41467-023-37287-1